Candidate Homo sapiens genes, from OCR of the figure and alias matching: STAT3, RELA, LRP1

Caption: eHsp90α initiates ERK signaling, herein demonstrated via MMP-2/9 activation. An eHsp90α-MMP-2/9-ERK pathway also upregulates MMP-3 transcription. The eHsp90α-MMP-2/9-ERK axis is required for NF-κB-dependent transcription of IL-6/IL-8. eHsp90 also stimulates STAT3 activation, albeit in an ERK-independent pathway. STAT-3 and NF-κB may collaborate to promote tissue inflammation.
Paper: Extracellular Hsp90 mediates an NF-κB dependent inflammatory stromal program: Implications for the prostate tumor microenvironment. JE Bohonowych, et al. Prostate. ;74(4):395-407. PMC4306584, F7
Pathway figure: Extracellular Hsp90 mediates an NFKB dependent inflammatory stromal program: Implications for the prostate tumor microenvironment
